NOD2 (nucleotide-binding oligomerization domain containing 2)
Signalling relations curated in SPIKE. Organism: Homo sapiens.

Downstream: NOD2 activates (+) MAP3K14 by physical interaction [Pan 2006, PMID 16552041]
Interacts with: RIPK2 [PMID 11087742]